MNXR184795: reaction in the MetaNetX namespace

Reaction: H(+) (MNXM1) + N-Terminal amino acid (MNXM729030) + L-methionine (MNXM738804) = Protein-With-N-Terminal-Met (MNXM732058) + H2O (WATER)
Mass and charge balanced.
Compounds:
- H(+) (MNXM1; mnx:PROTON), H, charge 1, SMILES [H+]
- N-Terminal amino acid (MNXM729030; keggC:C01076), C2H3NO*2, charge 0, SMILES [*]C(=O)[C@H]([*])N
- L-methionine (MNXM738804; chebi:57844), C5H11NO2S, charge 0, SMILES CSCC[C@H]([NH3+])C(=O)[O-]
- Protein-With-N-Terminal-Met (MNXM732058; seedM:cpd27959), C7H13N2O2S*2, charge 1, SMILES [*]C(=O)[C@H]([*])NC(=O)[C@@H]([NH3+])CCSC
- H2O (WATER; mnx:WATER), H2O, charge 0, SMILES [H]O[H]

The same reaction in each source database:
- ModelSEED rxn42794: H2O + Protein-With-N-Terminal-Met = L-Methionine + N-Terminal amino acid
